MNXR113693: 5-phospho-alpha-D-ribose 1-diphosphate:4-aminobenzoate 5-phospho-beta-D-ribofuranosyltransferase (decarboxylating)

Reaction: 5-phospho-alpha-D-ribose 1-diphosphate (MNXM1104453) + H(+) (MNXM1) + 4-aminobenzoate (MNXM421) = 4-(beta-D-ribofuranosyl)aminobenzene 5'-phosphate (MNXM114455) + diphosphate (MNXM11) + CO2 (MNXM13)
Mass and charge balanced.
Compounds:
- 5-phospho-alpha-D-ribose 1-diphosphate (MNXM1104453; chebi:58017), C5H8O14P3, charge -5, SMILES O=P([O-])([O-])OC[C@H]1O[C@H](OP(=O)([O-])OP(=O)([O-])[O-])[C@H](O)[C@@H]1O
- H(+) (MNXM1; mnx:PROTON), H, charge 1, SMILES [H+]
- 4-aminobenzoate (MNXM421; chebi:17836), C7H6NO2, charge -1, SMILES NC1=CC=C(C(=O)[O-])C=C1
- 4-(beta-D-ribofuranosyl)aminobenzene 5'-phosphate (MNXM114455; chebi:72778), C11H14NO7P, charge -2, SMILES NC1=CC=C([C@@H]2O[C@H](COP(=O)([O-])[O-])[C@@H](O)[C@H]2O)C=C1
- diphosphate (MNXM11; chebi:33019), HO7P2, charge -3, SMILES [H]OP(=O)([O-])OP(=O)([O-])[O-]
- CO2 (MNXM13; chebi:16526), CO2, charge 0, SMILES O=C=O
EC numbers: 2.4.2.-; 2.4.2.54 (beta-ribofuranosylphenol 5'-phosphate synthase)

The same reaction in each source database:
- KEGG R10337 (5-phospho-alpha-D-ribose 1-diphosphate:4-aminobenzoate 5-phospho-beta-D-ribofuranosyltransferase (decarboxylating)): 5-Phospho-alpha-D-ribose 1-diphosphate + 4-Aminobenzoate <=> 4-(beta-D-Ribofuranosyl)aniline 5'-phosphate + CO2 + Diphosphate
- MetaCyc RXN-22578: 4-aminobenzoate + 5-phospho-alpha-D-ribose 1-diphosphate + H+ => 4-(beta-D-ribofuranosyl)aminobenzene-5'-phosphate + CO2 + diphosphate
- Rhea 35815: 4-aminobenzoate + 5-phospho-alpha-D-ribose 1-diphosphate + H(+) = 4-(beta-D-ribofuranosyl)aminobenzene 5'-phosphate + CO2 + diphosphate
- ModelSEED rxn24636 (beta-ribofuranosylaminobenzene-5'-phosphate synthase; 5-phospho-alpha-D-ribose 1-diphosphate:4-aminobenzoate 5-phospho-beta-D-ribofuranosyltransferase (decarboxylating); RXN-8124.c; beta-RFAP synthase): PRPP + ABEE = CO2 + PPi + 4-(beta-D-ribofuranosyl)aminobenzene-5'-phosphate
